MNXR167094: reaction in the MetaNetX namespace

Reaction: (2E,6E,10E)-geranylgeranyl diphosphate (MNXM728266) = mutildienyl diphosphate (MNXM746726)
Mass and charge balanced.
Compounds:
- (2E,6E,10E)-geranylgeranyl diphosphate (MNXM728266; chebi:58756), C20H33O7P2, charge -3, SMILES CC(C)=CCC/C(C)=C/CC/C(C)=C/CC/C(C)=C/COP(=O)([O-])OP(=O)([O-])[O-]
- mutildienyl diphosphate (MNXM746726; chebi:142454), C20H33O7P2, charge -3, SMILES C=C(C)[C@]12CCC[C@H]1[C@](C)(CC/C(C)=C/COP(=O)([O-])OP(=O)([O-])[O-])[C@H](C)CC2

The same reaction in each source database:
- Rhea 35779: (2E,6E,10E)-geranylgeranyl diphosphate = mutildienyl diphosphate
